Candidate Homo sapiens genes, from OCR of the figure and alias matching: EIF2A, BAX, ATF4, CASP9, CASP3

Caption: Schematic illustration of key findings and the proposed model system. PL enhances oxaliplatin-induced intracellular ROS generation. Increased ROS levels cause ER stress and mitochondria dysfunction, which in turn triggers cell apoptosis
Paper: The synergistic effects of oxaliplatin and piperlongumine on colorectal cancer are mediated by oxidative stress. WeiQian Chen, et al. Cell Death Dis. 2019 Aug;10(8):600. PMC6687721, Fig. 7
Pathway figure: The synergistic effects of oxaliplatin and piperlongumine on colorectal cancer are mediated by oxidative stress
